Organism: Cronobacter sakazakii (strain ATCC BAA-894) (Enterobacter sakazakii)

Regulator: Arginine repressor, gene argR (ESA_03623), UniProt A7MNR4
  Location: Cytoplasm
  Function: Regulates arginine biosynthesis genes.

Sub-pathway: L-arginine from L-ornithine and carbamoyl phosphate
Step 2 of 3: Argininosuccinate synthase, gene argG (ESA_03807), UniProt A7ML85, EC 6.3.4.5
  L-citrulline + L-aspartate + ATP = 2-(N(omega)-L-arginino)succinate + AMP + diphosphate + H(+) [RHEA:10932]
  Location: Cytoplasm
  Evidence for the pathway: by sequence model
Step 3 of 3: Argininosuccinate lyase, gene argH (ESA_03806), UniProt A7ML84, EC 4.3.2.1
  2-(N(omega)-L-arginino)succinate = fumarate + L-arginine [RHEA:24020]
  Location: Cytoplasm
  Evidence for the pathway: by sequence model

Sub-pathway: N(2)-acetyl-L-ornithine from L-glutamate
Step 2 of 4: Acetylglutamate kinase, gene argB (ESA_03808), UniProt A7ML88, EC 2.7.2.8
  N-acetyl-L-glutamate + ATP = N-acetyl-L-glutamyl 5-phosphate + ADP [RHEA:14629]
  Location: Cytoplasm
  Evidence for the pathway: by sequence model

Pathway: L-arginine biosynthesis (amino-acid biosynthesis) in Cronobacter sakazakii (strain ATCC BAA-894) (Enterobacter sakazakii).
